Reaction: Oleandolide + dTDP-L-olivose <=> L-Olivosyl-oleandolide + dTDP
KEGG reaction R06455

Equation:
Oleandolide + dTDP-L-olivose <=> L-Olivosyl-oleandolide + dTDP

Compounds:
  dTDP (C00363, C10H16N2O11P2)
  dTDP-L-olivose (C11920, C16H26N2O14P2)
  Oleandolide (C11990, C20H34O7)
  L-Olivosyl-oleandolide (C11991, C26H44O10)

Substrate-product pairs:
  dTDP / dTDP-L-olivose (RC00005)
  Oleandolide / L-Olivosyl-oleandolide (RC00049)

Pathways:
  Biosynthesis of 12-, 14- and 16-membered macrolides (map00522)
  Metabolic pathways (map01100)
  Biosynthesis of secondary metabolites (map01110)

Modules:
  Oleandomycin biosynthesis, malonyl-CoA + methylmalonyl-CoA => 8,8a-deoxyoleandolide => oleandomycin (M00775)

Orthologs:
  glycosyltransferase OleGII (oleGII, K16009)

Comment:
  glycosyltransferase,OleGII
